CsoR regulon
Bacillus halodurans C-125, RegPrecise 3

Biological process: Copper resistance
Effector: Copper ion, (Cu+)
Regulator family: CsoR
Regulator locus tag: BH0558
Regulog: CsoR - Bacillales
Regulator type: Transcription factor
Regulation mode: repressor
Size: 2 genes in 2 operons
Method: comparative genomics reconstruction; positions are relative to the first gene's start codon

Regulated operons:
- copA. Site: ATACCTAATAGGGGTAT at -31 (score 5.3). Genes: copA (BH0557): Copper-translocating P-type ATPase (EC 3.6.3.4).
- copZ. Site: ATACAATAGGGGGGTAT at -54 (score 4.9). Genes: copZ (BH0556): Copper insertion chaperone and transporter component.
